D11Wsu99e: innate immunity interactions
Curated in InnateDB. Organism: Mus musculus.

- Stat4 interacts with D11Wsu99e (transcriptional regulation; D11Wsu99e dna). chromatin immunoprecipitation array, CD4-positive helper T cell, PMID 19710469